Graphical representation of the synthesis pathway of PG and grafted polymer carrying betaine units (PGB1) copolymers
New Grafted Copolymers Carrying Betaine Units Based on Gellan and N-Vinylimidazole as Precursors for Design of Drug Delivery Systems. Stefania Racovita, et al. Molecules. 2020 Nov;25(22):5451. PMC7699957, F1
